(31R)-8,12-diethylbacteriochlorophyllide d (cpd33081) in ModelSEED biochemistry

formula C34H35MgN4O4, charge -1, mass 586.972; SMILES CCC1=C(C)C2=Cc3c([C@@H](C)O)c(C)c4[n]3[Mg]35<-[N]2=C1C=c1c(CC)c2c([n]13)=C(CC2=O)C1=[N]->5C(=C4)[C@@H](C)[C@@H]1CCC(=O)[O-]

MetaCyc CPD-18848

Consumed in:
- (31R)-8,12-diethylbacteriochlorophyllide d <=> H2O + 3V[E,E]-bacteriochlorophyllide d (rxn41613, EC 4.2.1.169)
- S-Adenosyl-L-methionine + (31R)-8,12-diethylbacteriochlorophyllide d <=> S-Adenosyl-homocysteine + H+ + (31R)-8,12-diethylbacteriochlorophyllide c (rxn45172)
- H+ + Farnesyldiphosphate + (31R)-8,12-diethylbacteriochlorophyllide d <=> PPi + (31R)-8,12-diethylbacteriochlorophyll d (rxn46008)